Drug: Valproic acid (USP)
KEGG drug D00399
Also called: Depakene (TN)

Properties
  Formula: C8H16O2
  Exact mass: 144.1150
  Mol weight: 144.21

Efficacy
  Anticonvulsant

Targets
  ABAT
  SSADH
  GAD
  CACNA1-T

Pathways of the targets
  Calcium signaling pathway (hsa04020)
  GABAergic synapse (hsa04727)

Class
  Cardiovascular agent
  DG01575  Calcium channel blocker
  DG01573  Calcium channel T type blocker
  Neuropsychiatric agent
  DG03199  Antiepileptic agent
  DG02035  Fatty acid antiepileptic

Products
  VALPROIC ACID (ATLANTIC BIOLOGICALS CORP.), VALPROIC ACID (ATLANTIC BIOLOGICALS CORP.), VALPROIC (Actavis Pharma), VALPROIC ACID (American Health Packaging), VALPROIC ACID (Aphena Pharma Solutions - Tennessee), VALPROIC ACID (Aphena Pharma Solutions - Tennessee), VALPROIC (Aphena Pharma Solutions - Tennessee), VALPROIC (AvKARE), VALPROIC ACID (Bionpharma), VALPROIC (Bryant Ranch Prepack), VALPROIC ACID (Bryant Ranch Prepack), VALPROIC ACID (Direct_Rx), VALPROIC ACID (Eywa Pharma), VALPROIC ACID (Hi-Tech Pharmacal), VALPROIC ACID (Lannett Company), VALPROIC ACID (McKesson Corporation dba SKY Packaging), VALPROIC ACID (McKesson Corporation dba SKY Packaging), VALPROIC ACID (Morton Grove Pharmaceuticals), VALPROIC ACID (NCS HealthCare of KY), VALPROIC ACID (Pharmaceutical Associates), VALPROIC ACID (Precision Dose), VALPROIC ACID (REMEDYREPACK), VALPROIC ACID (Upsher-Smith Laboratories)

Classification
  Anatomical Therapeutic Chemical (ATC) classification > N NERVOUS SYSTEM > N03 ANTIEPILEPTICS > N03A ANTIEPILEPTICS > N03AG Fatty acid derivatives > N03AG01 Valproic acid
  USP drug classification > Anticonvulsants > Anticonvulsants, Other > Valproic Acid
  USP drug classification > Antimigraine Agents > Antimigraine Agents, Other > Valproic Acid
  USP drug classification > Bipolar Agents > Mood Stabilizers > Valproic Acid
  Drug groups > Cardiovascular agent > DG01575  Calcium channel blocker > DG01573  Calcium channel T type blocker > DG00849  Valproic acid
  Drug groups > Neuropsychiatric agent > DG03199  Antiepileptic agent > DG02035  Fatty acid antiepileptic > DG00849  Valproic acid
  Drug classes > Neuropsychiatric agent > DG03199  Antiepileptic agent
  Target-based classification of drugs > Ion channels > Voltage-gated ion channels > Calcium channels > CACNA1-T
  Target-based classification of drugs > Enzymes > Oxidoreductases (EC1) > Dehydrogenases > SSADH
  Target-based classification of drugs > Enzymes > Transferases (EC2) > Aminotransferase > ABAT
  Target-based classification of drugs > Enzymes > Lyases (EC4) > Carboxy-lyases > GAD
  Pharmacogenomic biomarkers [br08341.html] > Polymorphisms and mutations affecting drug response

Comment
  Fatty acid derivative
  Valproic acid is contraindicated in patients with known urea cycle disorders
  Same as: C07185
  ATC code: N03AG01
  Chemical structure group: DG00849
  Product (DG00849): D00399<US> D00304<US> D00710<JP/US>

Cross-references
  CAS: 99-66-1
  PubChem: 7847465
  ChEBI: 39867
  PDB-CCD: 2PP[PDBj]
  LigandBox: D00399
  J-GLOBAL: J4.972G
